Organism: Homo sapiens

Regulation collected from pathway and interaction resources:
CDK1 (Cyclin-dependent kinase 1) acts on [this gene product] [HPRD, PhosphoPoint, SPIKE; PMID 11310559, 16189514]
CDK2 (Cyclin-dependent kinase 2) acts on [this gene product] [HPRD, PhosphoPoint, SPIKE; PMID 11310559, 16189514]
CDK4 (Cyclin-dependent kinase 4) acts on [this gene product] [HPRD, PhosphoPoint, SPIKE; PMID 11310559, 16189514]
CSNK2A1 (Casein kinase II subunit alpha) acts on [this gene product] [HPRD, PhosphoSite, phosphoELM; PMID 9099694]
CSNK2A2 (Casein kinase II subunit alpha') acts on [this gene product] [HPRD, PhosphoPoint, PhosphoSite, phosphoELM; PMID 9099694]
MYC (Myc proto-oncogene protein) activates [this gene product] [SPIKE, Wang; PMID 17093053]
Signalling regulators without a cited paper, each activates [this gene product]: ACTL6A, KAT5, MAX, RUVBL1, RUVBL2, TRRAP [Wang]
MYC (Myc proto-oncogene protein) induces transcription of [this gene product] [DoRothEA-A, ExTRI, GEREDB, HTRI, HTRIdb, ReMap, RegNetwork, TFactS, TRED, DoRothEA confidence A; PMID 10380878, 12695333, 1378271, 15840017, 17372028, 8196628, 8378090, 8524267, 9185588, 9365169]
ESR1 (Estrogen receptor) represses transcription of [this gene product] [ExTRI, PAZAR, RegNetwork, TRED, TRRUST, DoRothEA confidence A; PMID 10938099, 11459795, 12149645]
RBPJ (Recombining binding protein suppressor of hairless) represses transcription of [this gene product] [TFactS; PMID 15979417]
hsa-miR-1-3p targets the mRNA of [this gene product] [miRTarBase, ncRDeathDB; PMID 22059741, 22210864, 22378464]
hsa-miR-1-5p targets the mRNA of [this gene product] [ncRDeathDB; PMID 22378464]
Phosphorylation at Thr8 by CSNK2A1 [HPRD, PhosphoSite, phosphoELM]; CSNK2A2 [HPRD, PhosphoSite, phosphoELM]
Phosphorylation at Thr13 by CSNK2A1 [HPRD, KEA, PhosphoSite, phosphoELM; PMID 9099694]; CSNK2A2 [HPRD, KEA, PhosphoSite, phosphoELM; PMID 9099694]
Phosphorylation at Thr14 by CSNK2A1 [HPRD, KEA, phosphoELM; PMID 9099694]; CSNK2A2 [HPRD, KEA, phosphoELM; PMID 9099694]
Binding partners, no direction known: CREBBP [HPRD, SPIKE; PMID 11897665, 16713569]; EP300 [BioGRID, HINT, HPRD, SPIKE; PMID 11967287, 10891508, 16713569]; HDAC1 [HPRD, SPIKE; PMID 12634383, 16713569]; HDAC2 [HPRD, SPIKE; PMID 12634383, 16713569]; HSPA1A [HPRD, SPIKE; PMID 11310559, 16713569]; KPNA2 [HPRD, SPIKE; PMID 11310559, 16713569]; KPNB1 [HPRD, SPIKE; PMID 11310559, 16713569]; NCOR1 [HPRD, SPIKE; PMID 12634383, 16713569]; NUP62 [HPRD, SPIKE; PMID 11310559, 16189514]; NUPR1 [DIP, HINT, IntAct; PMID 16478804, 19650074]; PCNA [HPRD, SPIKE; PMID 11310559, 16713569]; PHB2 [HINT, HPRD, Lit-BM-17, SPIKE; PMID 10938099, 12943695, 16189514]; RAN [HPRD, SPIKE; PMID 11310559, 16189514]; RCC1 [HPRD, SPIKE; PMID 11310559, 16189514]; SET [HPRD, Lit-BM-17, SPIKE; PMID 15556635, 16189514]; STAT3 [HPRD, InnateDB; PMID 15242774]

Intercellular roles and location: intracellular, secreted

Target: PTMA
Identifier: P06454
Protein name: Prothymosin alpha